Organism: Staphylococcus carnosus (strain TM300)

Member: Glycerol-3-phosphate dehydrogenase [NAD(P)+], gene gpsA (Sca_1106), UniProt B9DNV8, EC 1.1.1.94
  dihydroxyacetone phosphate + NADH + H(+) => sn-glycerol 3-phosphate + NAD(+) [RHEA:11092]
  dihydroxyacetone phosphate + NADPH + H(+) => sn-glycerol 3-phosphate + NADP(+) [RHEA:11096]
  Location: Cytoplasm
  Evidence for the pathway: by sequence model
Member: Heptaprenylglyceryl phosphate synthase, gene pcrB (Sca_1479), UniProt B9DMR9, EC 2.5.1.n9
  sn-glycerol 1-phosphate + all-trans-heptaprenyl diphosphate = 3-heptaprenyl-sn-glycero-1-phosphate + diphosphate [RHEA:33495]
  Cofactors: Mg(2+)
  Function: Prenyltransferase that catalyzes in vivo the transfer of the heptaprenyl moiety of heptaprenyl pyrophosphate (HepPP; 35 carbon atoms) to the C3 hydroxyl of sn-glycerol-1-phosphate (G1P), producing heptaprenylglyceryl phosphate (HepGP). This reaction is an ether-bond-formation step in the biosynthesis of archaea-type G1P-based membrane lipids found in Bacillales.
  Evidence for the pathway: by sequence model

Pathway: glycerophospholipid metabolism (membrane lipid metabolism) in Staphylococcus carnosus (strain TM300).
